Reaction: Reduced acceptor + phylloquinone + O2 = 2,3-epoxyphylloquinone + Acceptor + H2O
Not balanced or not checked.
Compounds:
- Reduced acceptor (MNXM1102419; keggC:C00030)
- phylloquinone (MNXM1364296; chebi:18067), C31H46O2, charge 0, SMILES CC1=C(C/C=C(\C)CCC[C@H](C)CCC[C@H](C)CCCC(C)C)C(=O)C2=C(C=CC=C2)C1=O
- O2 (MNXM735438; chebi:15379), O2, charge 0, SMILES O=O
- 2,3-epoxyphylloquinone (MNXM1370934; chebi:15759), C31H46O3, charge 0, SMILES C/C(=C\CC12OC1(C)C(=O)C1=C(C=CC=C1)C2=O)CCC[C@H](C)CCC[C@H](C)CCCC(C)C
- Acceptor (MNXM8975; keggC:C00028)
- H2O (WATER; mnx:WATER), H2O, charge 0, SMILES [H]O[H]

The same reaction in each source database:
- KEGG: Phylloquinone + Reduced acceptor + Oxygen <=> Vitamin K1 epoxide + Acceptor + H2O

Names: phylloquinone,hydrogen-donor:oxygen oxidoreductase (2,3-epoxidizing); phylloquinone monooxygenase (2,3-epoxidizing)
EC numbers: 1.14.99.20 (phylloquinone monooxygenase (2,3-epoxidizing))
Source identifiers: KEGG R03510
MetaNetX MNXR108217
